Metastatic process in breast cancer
Regulation of breast cancer metastasis signaling by miRNAs. Belinda J. Petri, et al. Cancer Metastasis Rev. ;39(3):837-886. PMC7487050, F2

The overall metastatic pathway was recently reviewed in []. Purple-fill arrows indicate upregulation, open arrows indicate downregulation, and green arrows indicate stimulation. Growth factor, cytokine, signaling pathways are in blue.

Candidate Homo sapiens genes, from OCR of the figure and alias matching: MIR888, MIR421, SALL4, CDH1, OCLN, CDH2, TWIST1, ZEB2, ZEB1, FN1, FOSL1, HOXA2, SERPINE1, IL6, VEGFA, CXCL12, HIF1AN, BED
Candidate Mus musculus genes, from OCR of the figure and alias matching: Mir421, Sall4, Cdh1, Ocln, Cdh2, Twist1, Zeb2, Zeb1, Fn1, Fosl1, Hoxa2, Serpine1, Il6, Vegfa, Cxcl12, Mir18, ti, Hif1a, Hif1an
